Organism: Pseudomonas aeruginosa PAO1
Location: Unknown
General function: transport
Specific function: transporter activity

## Gene Ontology
Component: membrane
Function: transporter activity
Process: transport

Protein: TolA protein (tolA, PA0971)